2-nonaprenyl-6-hydroxyphenol (cpd16765) in ModelSEED biochemistry

formula C51H78O2, charge 0; SMILES CC(C)=CCC/C(C)=C/CC/C(C)=C/CC/C(C)=C/CC/C(C)=C/CC/C(C)=C/CC/C(C)=C/CC/C(C)=C/CC/C(C)=C/Cc1cccc(O)c1O; InChIKey PKYZMVIVZPJXFM-XBVQZQHUSA-N

Synonyms: 3-(all-trans-nonaprenyl)benzene-1,2-diol; 3-[(2E,6E,10E,14E,18E,22E,26E,30E)-3,7,11,15,19,23,27,31,35-nonamethylhexatriaconta-2,6,10,14,18,22,26,30,34-nonaen-1-yl]benzene-1,2-diol

MetaCyc CPD-9868; ChEBI 84517

Formed in:
- O2 + 2 H+ + 2-nonaprenylphenol => H2O + 2-nonaprenyl-6-hydroxyphenol (rxn13107)
- NADPH + O2 + H+ + 2-nonaprenylphenol => H2O + NADP + 2-nonaprenyl-6-hydroxyphenol (rxn25466, EC 1.14.13.-)
- O2 + CPDQT-17 <=> 2-nonaprenyl-6-hydroxyphenol (rxn31064)
Consumed in:
- S-Adenosyl-L-methionine + 2-nonaprenyl-6-hydroxyphenol <=> S-Adenosyl-homocysteine + 2-nonaprenyl-6-methoxyphenol (rxn12892)
- S-Adenosyl-L-methionine + 2-nonaprenyl-6-hydroxyphenol <=> S-Adenosyl-homocysteine + H+ + 2-methoxy-6-(all-trans-nonaprenyl)phenol (rxn22483, EC 2.1.1.222)
- S-Adenosyl-L-methionine + 2-nonaprenyl-6-hydroxyphenol <=> S-Adenosyl-homocysteine + CPDQT-15 (rxn31063)